MNXR178463: RXN0-5456.c

Reaction: CPLX0-7736 (MNXM507153) = EG12235-MONOMER (MNXM511692) + arsenite (MNXM739272)
Not balanced or not checked.
Compounds:
- CPLX0-7736 (MNXM507153; seedM:cpd29144)
- EG12235-MONOMER (MNXM511692; seedM:cpd29238)
- arsenite (MNXM739272; chebi:29242), H2AsO3, charge -1, SMILES [H]O[As]([O-])O[H]

The same reaction in each source database:
- ModelSEED rxn28722 (RXN0-5456.c): Arsenite + EG12235-MONOMER = CPLX0-7736
